Trans-zeatin biosynthesis

Organism: Oryza sativa
Source: Plant Reactome R-OSA-1119413; GO: trans-zeatin biosynthetic process (GO:0033466)

Part of: Regulation of leaf development; Hormone signaling, transport, and metabolism

trans-zeatin biosynthesis: AMP-dependent cytokinin biosynthesis
Developed by Gramene.org

Steps in order:

(1) dimethylallyl-PP+ATP->isopentenyladenosine-5'-triphosphate+diphosphate
Dimethyl-PP is converted into isopentenyladenosine-5'-triphosphate by enzymatic ativity of IPP transferase.
Inputs: DMAPP + ATP
Outputs: isopentenyladenosine-5'-triphosphate + PPi
Takes place in: cytosol
Enzyme or catalyst: IPP transferase, transferase activity, transferring alkyl or aryl (other than methyl) groups (EC 2.5, 2.5.1)
Where:
  DMAPP = prenyl diphosphate
  isopentenyladenosine-5'-triphosphate = N(6)-(dimethylallyl)adenosine 5'-triphosphate
  IPP transferase = any of IPP transferase (LOC_OS07G09220.1), IPP transferase (Os07g0211700), Adenylate isopentenyltransferase (OsIPT2), Adenylate isopentenyltransferase (Os03g0810100), Adenylate isopentenyltransferase (OsIPT3), Adenylate isopentenyltransferase (Os05g0551700), Cytokinin synthase, putative (Os03g0358900), Cytokinin synthase-like (LOC_Os01g49390)
Next: step 4, step 2

(2) isopentenyladenosine-5'-triphosphate+NADPH+H2O->trans-zeatin riboside triphosphate+NADP+
Inputs: isopentenyladenosine-5'-triphosphate + H2O + NADPH + H+
Outputs: trans-zeatin riboside triphosphate + NADP+
Takes place in: cytosol
Where:
  trans-zeatin riboside triphosphate = 9-ribosyl-trans-zeatin 5'-triphosphate
Next: step 3

(3) trans-zeatin riboside triphosphate+H2O->trans-zeatin riboside diphosphate+phosphate
Inputs: trans-zeatin riboside triphosphate + H2O
Outputs: trans-zeatin riboside diphosphate + Pi
Takes place in: cytosol
Where:
  trans-zeatin riboside diphosphate = 9-ribosyl-trans-zeatin 5'-diphosphate
Next: step 7

(4) isopentenyladenosine-5'-triphosphate+H2O->isopentenyladenosine-5'-diphosphate+phosphate
Inputs: isopentenyladenosine-5'-triphosphate + H2O
Outputs: isopentenyladenosine-5'-diphosphate + Pi
Takes place in: cytosol
Where:
  isopentenyladenosine-5'-diphosphate = N(6)-(dimethylallyl)adenosine 5'-diphosphate
Next: step 8, step 6

(5) dimethylallyl-PP+ADP->isopentenyladenosine-5'-diphosphate+diphosphate
Dimethyl-PP is converted into isopentenyladenosine-5'-diphosphate by enzymatic ativity of IPP transferase.
Inputs: DMAPP + ADP
Outputs: isopentenyladenosine-5'-diphosphate + PPi
Takes place in: cytosol
Enzyme or catalyst: IPP transferase, transferase activity, transferring alkyl or aryl (other than methyl) groups (EC 2.5, 2.5.1)
Next: step 8, step 6

(6) isopentenyladenosine-5'-diphosphate+NADPH+H2O->trans-zeatin riboside diphosphate+NADP+
Inputs: isopentenyladenosine-5'-diphosphate + NADPH + H2O + H+
Outputs: trans-zeatin riboside diphosphate + NADP+
Takes place in: cytosol
Next: step 7

(7) trans-zeatin riboside diphosphate+H2O->trans-zeatin riboside monophosphate+phosphate
Inputs: trans-zeatin riboside diphosphate + H2O
Outputs: trans-zeatin riboside monophosphate + Pi
Takes place in: cytosol
Where:
  trans-zeatin riboside monophosphate = 9-ribosyl-trans-zeatin 5'-monophosphate
Next: step 11, step 12

(8) isopentenyladenosine-5'-diphosphate+H2O->isopentenyladenosine-5'-monophosphate+phosphate
Inputs: isopentenyladenosine-5'-diphosphate + H2O
Outputs: isopentenyladenosine-5'-monophosphate + Pi
Takes place in: cytosol
Where:
  isopentenyladenosine-5'-monophosphate = N(6)-(dimethylallyl)adenosine 5'-monophosphate
Next: step 13, step 10, step 17

(9) dimethylallyl-PP+AMP->isopentenyladenosine-5'-monophosphate+diphosphate
Dimethyl-PP is converted into isopentenyladenosine-5'-monophosphate by enzymatic ativity of IPP transferase.
Inputs: DMAPP + AMP
Outputs: isopentenyladenosine-5'-monophosphate + PPi
Takes place in: cytosol
Enzyme or catalyst: IPP transferase, AMP dimethylallyltransferase activity (EC 2.5.1.27)
Next: step 13, step 10, step 17

(10) isopentenyladenosine-5'-monophosphate+NADPH+H2O->trans-zeatin riboside monophosphate+NADP+
Inputs: isopentenyladenosine-5'-monophosphate + H2O + NADPH + H+
Outputs: trans-zeatin riboside monophosphate + NADP+
Takes place in: cytosol
Next: step 11, step 12

(11) trans-zeatin riboside monophosphate+H2O->trans-zeatin riboside+phosphate
Inputs: trans-zeatin riboside monophosphate + H2O
Outputs: trans-zeatin riboside + Pi
Takes place in: cytosol
Where:
  trans-zeatin riboside = 9-ribosyl-trans-zeatin
Next: step 15

(12) trans-zeatin riboside monophosphate->trans-zeatin+D-ribose-5-phosphate
As reported for the first time in rice [PUB-KURAKAWA07] the enzyme cytokinin nucleoside 5'-monophosphate phosphoribohydrolase converts cytokinin nucleotide such as trans-zeatin riboside monophosphate (tZPRMP) into isopentenyladenine a free base form and ribose 5'-monophosphate. The enzyme posses phosphoribohydrolase activity. It specifically reacts with the cytokinin 5'-monophosphates, but not with di- or tri-phosphate, AMP or any Cytokinin ribosides or bases. The Km value of enzyme in rice for tZPRMP is 22.0 micromoles and specific activity is 4.2 micromol/min/mg protein. The same enzyme also catalyzes the reaction isopentenyladenosine-5'-monophosphate = isopentenyladenine + D-ribose-5-phosphate
Inputs: trans-zeatin riboside monophosphate
Outputs: trans-zeatin + R5P
Takes place in: cytosol
Enzyme or catalyst: Hydrolase
Where:
  R5P = D-ribofuranose 5-phosphate(2-)
  Hydrolase = any of Putative cytochrome P450 monooxygenase CYP72A5 (LOC_Os09g23820), Putative cytochrome P450 monooxygenase (LOC_Os08g33300)
References, PMID: 17287810

(13) isopentenyladenosine-5'-monophosphate+H2O->isopentenyl adenosine+phosphate
Inputs: isopentenyladenosine-5'-monophosphate + H2O
Outputs: isopentenyl adenosine + Pi
Takes place in: cytosol
Where:
  isopentenyl adenosine = N(6)-(Delta(2)-isopentenyl)adenosine
Next: step 14, step 16

(14) isopentenyl adenosine+H2O->trans-zeatin riboside+H+
Inputs: isopentenyl adenosine + H2O
Outputs: trans-zeatin riboside + H+
Takes place in: cytosol
Next: step 15

(15) trans-zeatin riboside+H2O->D-ribose+trans-zeatin
Inputs: trans-zeatin riboside + H2O
Outputs: D-ribose + trans-zeatin
Takes place in: cytosol
Where:
  D-ribose = D-ribofuranose
Leads on, in another pathway, to: Transport of trans-zeatin to ER (in Regulation of lemma joint development and leaf angle by cytokinin)

(16) isopentenyl adenosine+H2O->D-ribose+isopentenyladenine
Inputs: isopentenyl adenosine + H2O
Outputs: D-ribose + isopentenyladenine
Takes place in: cytosol
Where:
  isopentenyladenine = N(6)-dimethylallyladenine
Next: step 18

(17) isopentenyladenosine-5'-monophosphate+H2O->isopentenyladenine+D-ribose-5-phosphate
The LOG gene product namely the enzyme cytokinin nucleoside 5'-monophosphate phosphoribohydrolase converts cytokinin nucleotide such as isopentenyladenosine-5'-monophosphate (iPRTP) into isopentenyladenine a free base form and ribose 5'-monophosphate. The enzyme posses phosphoribohydrolase activity. It specifically reacts with the cytokinin 5'-monophosphates, but not with di- or tri-phosphate, AMP or any Cytokinin ribosides or bases. The Km value of enzyme in rice for iPRMP is 11.7 micromoles and specific activity is 5.6 micromol/min/mg protein.
Inputs: isopentenyladenosine-5'-monophosphate + H2O
Outputs: isopentenyladenine + R5P
Takes place in: cytosol
Enzyme or catalyst: Hydrolase
References, PMID: 17287810
Next: step 18

(18) isopentenyladenine+H2O->trans-zeatin+H+
Inputs: isopentenyladenine + H2O
Outputs: trans-zeatin + H+
Takes place in: cytosol

Members (10): LOC_OS07G09220.1, LOC_Os01g49390, LOC_Os08g33300, LOC_Os09g23820, Os03g0358900, Os03g0810100, Os05g0551700, Os07g0211700, OsIPT2, OsIPT3